RHEA:73047: guanidinoacetate(in) = guanidinoacetate(out)

Participants:
- guanidinoacetate [guanidinoacetic acid zwitterion] (inside): CHEBI:57742; formula C3H7N3O2, charge 0; SMILES NC(=[NH2+])NCC(=O)[O-]
- guanidinoacetate [guanidinoacetic acid zwitterion] (outside): CHEBI:57742; formula C3H7N3O2, charge 0; SMILES NC(=[NH2+])NCC(=O)[O-]
Reaction SMILES (left to right): NC(=[NH2+])NCC(=O)[O-]>>NC(=[NH2+])NCC(=O)[O-]
Status: approved, transport across a membrane, chemically balanced.

Enzymes curated in Swiss-Prot (6 proteins, 6 organisms):
- Homo sapiens (Human): SLC16A12, Monocarboxylate transporter 12 (Q6ZSM3; experimental; PMID:32781157)
- Rattus norvegicus (Rat): Slc16a12, Monocarboxylate transporter 12 (D4A734; experimental; PMID:32781157)
- Danio rerio (Zebrafish) (Brachydanio rerio): slc16a12b, Monocarboxylate transporter 12-B (Q503M4; by similarity)
- Mus musculus (Mouse): Slc16a12, Monocarboxylate transporter 12 (Q8BGC3; by similarity)
- Xenopus laevis (African clawed frog): slc16a12, Monocarboxylate transporter 12 (Q6GM59; by similarity)
- Xenopus tropicalis (Western clawed frog) (Silurana tropicalis): slc16a12, Monocarboxylate transporter 12 (Q6P2X9; by similarity)

Literature: PMID:32781157
